O-Antigen nucleotide sugar biosynthesis in Corynebacterium striatum
Subsystem of iCstr1197FB23 (BioModels MODEL2304270003), a genome-scale metabolic model of Corynebacterium striatum. It holds 5 reactions and 6 genes.

1. UTP-glucose-1-phosphate uridylyltransferase (irreversible) (GALUi), EC 2.7.7.64, 2.7.7.9
   D-Glucose 1-phosphate + H+ + UTP => Diphosphate + UDPglucose  (default)
   Genes: I6J27_11830
   Rhea 19889, 19890; KEGG R00289; MetaNetX MNXR143121

2. UDPglucose 4-epimerase (UDPG4E), EC 5.1.3.2
   UDPglucose <=> UDPgalactose  (default)
   Genes: I6J27_08360
   Rhea 22168, 22169; KEGG R00291; MetaNetX MNXR143428

3. Mannose 1 phosphate guanylyltransferase (MAN1PT), EC 2.7.7.13
   GTP + H+ + D-Mannose 1-phosphate => GDP-D-mannose + Diphosphate  (default)
   Genes: I6J27_12705
   Rhea 15229, 15230; KEGG R00885; MetaNetX MNXR101375

4. Phosphomannomutase (PMANM), EC 5.4.2.8
   D-Mannose 1-phosphate <=> D-Mannose 6-phosphate  (default)
   Genes: I6J27_12680 or I6J27_06865
   Rhea 11140, 11141; KEGG R01818; MetaNetX MNXR101729

5. Mannose-6-phosphate isomerase (MAN6PI), EC 5.3.1.8
   D-Mannose 6-phosphate <=> D-Fructose 6-phosphate  (default)
   Genes: I6J27_12640
   KEGG R01819; MetaNetX MNXR101382